Reaction: 5-hydroxyhexanoic acid [side 1] = 5-hydroxyhexanoic acid [side 2]
Mass and charge balanced. Transport between compartments.
Compounds:
- 5-hydroxyhexanoic acid (MNXM38155; chebi:131434), C6H12O3, charge 0, SMILES CC(O)CCCC(=O)O

The same reaction in each source database:
- BiGG: 5-Hydroxyhexanoic Acid [extracellular] = 5-Hydroxyhexanoic Acid [cytosol]
- BiGG: 5-Hydroxyhexanoic Acid [model boundary] = 5-Hydroxyhexanoic Acid [extracellular]
- VMH: 5-Hydroxyhexanoic Acid [cytosol] => 5-Hydroxyhexanoic Acid [extracellular]

Names: Transport of 5-Hydroxy-Hexanoate, Extracellular; Exchange of 5-Hydroxy-Hexanoate

Source identifiers: BiGG 5OHHEXAte, BiGG EX_5ohhexa_e, VMH 5OHHEXAte
MetaNetX MNXR156399
